Reaction class: C1y-C5x:N1a+*-*+O5x:C1x+C5x-C1x+C5x
KEGG reaction class RC03347 (atom-type changes at the reaction centre, the different atoms and the matched atoms)

## Substrate-product pairs
- dTDP-3,4-dioxo-2,6-dideoxy-D-glucose / dTDP-3-amino-2,3,6-trideoxy-4-keto-D-glucose

## Reactions
- dTDP-3,4-dioxo-2,6-dideoxy-D-glucose + L-Glutamate <=> dTDP-3-amino-2,3,6-trideoxy-4-keto-D-glucose + 2-Oxoglutarate (R06631)

## Pathways
- Polyketide sugar unit biosynthesis (rn00523)
- Biosynthesis of vancomycin group antibiotics (rn01055)
- Metabolic pathways (rn01100)
- Biosynthesis of secondary metabolites (rn01110)
- Biosynthesis of nucleotide sugars (rn01250)

## Orthologs
- dTDP-3-amino-2,3,6-trideoxy-4-keto-D-glucose/dTDP-3-amino-3,4,6-trideoxy-alpha-D-glucose/dTDP-2,6-dideoxy-D-kanosamine transaminase [EC:2.6.1.- 2.6.1.106] (K16436)
